ARL6IP1 (ADP-ribosylation factor-like 6 interacting protein 1)
Signalling relations curated in SPIKE. Organism: Homo sapiens.

Interacts with: FDFT1 (IP) [PMID 16169070]; SPHKAP (Y2H) [PMID 16189514]; ARL6 (IP) [PMID 16189514]; FXR2 (IP) [PMID 16189514, 16713569]; INPP5K (Y2H) [PMID 16189514]; ARL4D (IP) [PMID 16189514]; FBXW7 (IP) [PMID 16169070]; YWHAZ [PMID 15161933]